RHEA:25524: syn-copalyl-diphosphate synthase

Enzyme classification: EC 5.5.1.14, syn-copalyl-diphosphate synthase
Equation: (2E,6E,10E)-geranylgeranyl diphosphate = 9alpha-copalyl diphosphate
Left side:
- (2E,6E,10E)-geranylgeranyl diphosphate [2-trans,6-trans,10-trans-geranylgeranyl diphosphate(3−)]: CHEBI:58756; formula C20H33O7P2, charge -3; SMILES CC(C)=CCC/C(C)=C/CC/C(C)=C/CC/C(C)=C/COP(=O)([O-])OP(=O)([O-])[O-]
Right side:
- 9alpha-copalyl diphosphate [5α,9β,10α-labda-8(20),13-dien-15-yl diphosphate(3−)]: CHEBI:58622; formula C20H33O7P2, charge -3; SMILES C=C1CC[C@H]2C(C)(C)CCC[C@]2(C)[C@@H]1CC/C(C)=C/COP(=O)([O-])OP(=O)([O-])[O-]
Reaction SMILES (left to right): CC(C)=CCC/C(C)=C/CC/C(C)=C/CC/C(C)=C/COP(=O)([O-])OP(=O)([O-])[O-]>>[H][C@@]12CCC(=C)[C@@H](CC/C(C)=C/COP(=O)([O-])OP(=O)([O-])[O-])[C@@]1(C)CCCC2(C)C
Status: approved, chemically balanced.
Gene Ontology function: GO:0051498 syn-copalyl diphosphate synthase activity
Cross-references: MetaCyc RXN-8528; KEGG R06312

Enzymes curated in Swiss-Prot (4 proteins, 4 organisms):
- Neocamarosporium betae (Beet black rot fungus) (Pleospora betae): ACS, Aphidicolan-16-beta-ol synthase (Q96WT2; experimental; PMID:11457369)
- Oryza sativa subsp. japonica (Rice): CPS4, Syn-copalyl diphosphate synthase, chloroplastic (Q0JF02; physiological direction left-to-right; experimental; PMID:15255861, PMID:15341631)
- Vitex agnus-castus (Chaste tree): TPS3, Syn-copalyl diphosphate synthase TPS3, chloroplastic (A0A2K9RFZ8; physiological direction left-to-right; experimental; PMID:29315936)
- Oryza sativa subsp. indica (Rice): CPS4, Syn-copalyl diphosphate synthase (Q6E7D7)

Literature: PMID:15341631, PMID:15255861, PMID:29315936
